Tumor cells generate astrocyte-like cells that contribute to SHH-driven medulloblastoma relapse
Tumor cells generate astrocyte-like cells that contribute to SHH-driven medulloblastoma relapse. Duancheng Guo, et al. J Exp Med. 2021 Sep 6;218(9):e20202350. PMC8282281, F8

Schematic diagram showing the transdifferentiation of tumor cells during MB relapse. During MB recurrence after irradiation, the BMP pathway is activated in tumor cells. BMP signaling induces the phosphorylation of Sox9, which drives the transdifferentiation of tumor cells into astrocytes. Astrocytes promote the proliferation of MB cells, supporting tumor relapse. Inhibitors of BMP receptors (BMPRi) block tumor cell transdifferentiation, thereby suppressing the recurrence of MB.
